A compound

[Properties]
* Formula: C12H12O5
* Exact mass: 236.0685
* Mol weight: 236.22

This compound is Orthosporin.
KEGG compound C09958

[Cross-references]
* CAS: 118063-79-9
* PubChem: 12144
* KNApSAcK: C00003010
* NIKKAJI: J1.601.464H
